Folic Acid (part 34 of 43)
Mus musculus, Comparative Toxicogenomics Database, MeSH D005492

- Folic Acid inhibits the reaction [1,2-Dimethylhydrazine results in increased expression of SGTA mRNA] (PMID 22206623)
- [1,2-Dimethylhydrazine co-treated with Folic Acid] results in decreased expression of SH2B1 mRNA (PMID 22206623)
- Folic Acid inhibits the reaction [1,2-Dimethylhydrazine results in decreased expression of SH2B3 mRNA] (PMID 22206623)
- [Methionine deficiency co-treated with Choline deficiency co-treated with Folic Acid deficiency] results in decreased methylation of SH2B3 gene (PMID 20938992)
- [Methionine deficiency co-treated with Choline deficiency co-treated with Folic Acid deficiency] results in increased expression of SH2D1B1 mRNA (PMID 20938992)
- [1,2-Dimethylhydrazine co-treated with Folic Acid] results in decreased expression of SH3BGRL mRNA (PMID 22206623)
- [1,2-Dimethylhydrazine co-treated with Folic Acid] results in decreased expression of SH3BGRL3 mRNA (PMID 22206623)
- [Methionine deficiency co-treated with Choline deficiency co-treated with Folic Acid deficiency] results in increased expression of SH3BGRL3 mRNA (PMID 20938992)
- [Methionine deficiency co-treated with Choline deficiency co-treated with Folic Acid deficiency] results in increased expression of SH3BP1 mRNA (PMID 20938992)
- [Methionine deficiency co-treated with Choline deficiency co-treated with Folic Acid deficiency] results in increased expression of SH3BP4 mRNA (PMID 20938992)
- [Methionine deficiency co-treated with Choline deficiency co-treated with Folic Acid deficiency] results in decreased methylation of SH3BP5L gene (PMID 20938992)
- [1,2-Dimethylhydrazine co-treated with Folic Acid] results in decreased expression of SH3GL1 mRNA (PMID 22206623)
- [Methionine deficiency co-treated with Choline deficiency co-treated with Folic Acid deficiency] results in decreased methylation of SH3GL2 gene (PMID 20938992)
- Folic Acid inhibits the reaction [1,2-Dimethylhydrazine results in decreased expression of SH3GL3 mRNA] (PMID 22206623)
- [Methionine deficiency co-treated with Choline deficiency co-treated with Folic Acid deficiency] results in increased expression of SH3KBP1 mRNA (PMID 20938992)
- [Methionine deficiency co-treated with Choline deficiency co-treated with Folic Acid deficiency] results in decreased methylation of SH3PXD2A gene (PMID 20938992)
- [Methionine deficiency co-treated with Choline deficiency co-treated with Folic Acid deficiency] results in decreased methylation of SH3RF3 gene (PMID 20938992)
- [1,2-Dimethylhydrazine co-treated with Folic Acid] results in decreased expression of SH3YL1 mRNA (PMID 22206623)
- [Methionine deficiency co-treated with Choline deficiency co-treated with Folic Acid deficiency] results in decreased methylation of SH3YL1 gene (PMID 20938992)
- [Methionine deficiency co-treated with Choline deficiency co-treated with Folic Acid deficiency] results in increased expression of SHC2 mRNA (PMID 20938992)
- [1,2-Dimethylhydrazine co-treated with Folic Acid] results in decreased expression of SHCBP1 mRNA (PMID 22206623)
- [Methionine deficiency co-treated with Choline deficiency co-treated with Folic Acid deficiency] results in increased expression of SHCBP1 mRNA (PMID 20938992)
- [1,2-Dimethylhydrazine co-treated with Folic Acid] results in decreased expression of SHISA2 mRNA (PMID 22206623)
- [Methionine deficiency co-treated with Choline deficiency co-treated with Folic Acid deficiency] results in increased expression of SHISA2 mRNA (PMID 20938992)
- Folic Acid inhibits the reaction [1,2-Dimethylhydrazine results in increased expression of SHISA5 mRNA] (PMID 22206623)
- [1,2-Dimethylhydrazine co-treated with Folic Acid] results in decreased expression of SHKBP1 mRNA (PMID 22206623)
- [1,2-Dimethylhydrazine co-treated with Folic Acid] results in decreased expression of SHLD1 mRNA (PMID 22206623)
- Folic Acid inhibits the reaction [1,2-Dimethylhydrazine results in increased expression of SHMT2 mRNA] (PMID 22206623)
- [1,2-Dimethylhydrazine co-treated with Folic Acid] results in decreased expression of SHOC2 mRNA (PMID 22206623)
- [Methionine deficiency co-treated with Choline deficiency co-treated with Folic Acid deficiency] results in decreased expression of SHPK mRNA (PMID 20938992)
- [Methionine deficiency co-treated with Choline deficiency co-treated with Folic Acid deficiency] results in increased methylation of SHROOM4 gene (PMID 20938992)
- [Methionine deficiency co-treated with Choline deficiency co-treated with Folic Acid deficiency] results in decreased methylation of and results in increased expression of SIAH1B (PMID 20938992)
- [Methionine deficiency co-treated with Choline deficiency co-treated with Folic Acid deficiency] results in decreased methylation of SIAH1B gene (PMID 20938992)
- [1,2-Dimethylhydrazine co-treated with Folic Acid] results in decreased expression of SIAH2 mRNA (PMID 22206623)
- [Methionine deficiency co-treated with Choline deficiency co-treated with Folic Acid deficiency] results in increased expression of SIGLEC5 mRNA (PMID 20938992)
- [1,2-Dimethylhydrazine co-treated with Folic Acid] results in decreased expression of SIL1 mRNA (PMID 22206623)
- [Methionine deficiency co-treated with Choline deficiency co-treated with Folic Acid deficiency] results in decreased methylation of SIM2 gene (PMID 20938992)
- [1,2-Dimethylhydrazine co-treated with Folic Acid] results in decreased expression of SIN3A mRNA (PMID 22206623)
- [Methionine deficiency co-treated with Choline deficiency co-treated with Folic Acid deficiency] results in increased methylation of SIN3A gene (PMID 20938992)
- Folic Acid inhibits the reaction [1,2-Dimethylhydrazine results in decreased expression of SIPA1L1 mRNA] (PMID 22206623)
- [Methionine deficiency co-treated with Choline deficiency co-treated with Folic Acid deficiency] results in increased expression of SIRPA mRNA (PMID 20938992)
- [Methionine deficiency co-treated with Choline deficiency co-treated with Folic Acid deficiency] results in increased expression of SIRPB1 mRNA (PMID 20938992)
- Folic Acid inhibits the reaction [1,2-Dimethylhydrazine results in decreased expression of SIRT1 mRNA] (PMID 22206623)
- [1,2-Dimethylhydrazine co-treated with Folic Acid] results in increased expression of SIRT2 mRNA (PMID 22206623)
- [1,2-Dimethylhydrazine co-treated with Folic Acid] results in decreased expression of SIRT3 mRNA (PMID 22206623)
- [Methionine deficiency co-treated with Choline deficiency co-treated with Folic Acid deficiency] results in decreased methylation of SIRT3 gene (PMID 20938992)
- [1,2-Dimethylhydrazine co-treated with Folic Acid] results in decreased expression of SIRT4 mRNA (PMID 22206623)
- [1,2-Dimethylhydrazine co-treated with Folic Acid] results in decreased expression of SIRT7 mRNA (PMID 22206623)
- [1,2-Dimethylhydrazine co-treated with Folic Acid] results in decreased expression of SIVA1 mRNA (PMID 22206623)
- [Methionine deficiency co-treated with Choline deficiency co-treated with Folic Acid deficiency] results in decreased methylation of SIVA1 gene (PMID 20938992)
- [Methionine deficiency co-treated with Choline deficiency co-treated with Folic Acid deficiency] results in decreased methylation of SIX1 gene (PMID 20938992)
- [Methionine deficiency co-treated with Choline deficiency co-treated with Folic Acid deficiency] results in decreased methylation of SIX4 gene (PMID 20938992)
- [Methionine deficiency co-treated with Choline deficiency co-treated with Folic Acid deficiency] results in decreased methylation of SIX5 gene (PMID 20938992)
- [1,2-Dimethylhydrazine co-treated with Folic Acid] results in decreased expression of SKAP2 mRNA (PMID 22206623)
- [1,2-Dimethylhydrazine co-treated with Folic Acid] results in decreased expression of SKI mRNA (PMID 22206623)
- [Methionine deficiency co-treated with Choline deficiency co-treated with Folic Acid deficiency] results in decreased methylation of and results in increased expression of SKI (PMID 20938992)
- [Methionine deficiency co-treated with Choline deficiency co-treated with Folic Acid deficiency] results in decreased methylation of SKI gene (PMID 20938992)
- [1,2-Dimethylhydrazine co-treated with Folic Acid] results in decreased expression of SKIC8 mRNA (PMID 22206623)
- [Methionine deficiency co-treated with Choline deficiency co-treated with Folic Acid deficiency] results in increased methylation of SKOR1 gene (PMID 20938992)
- [Methionine deficiency co-treated with Choline deficiency co-treated with Folic Acid deficiency] results in increased expression of SLA mRNA (PMID 20938992)
- [Methionine deficiency co-treated with Choline deficiency co-treated with Folic Acid deficiency] results in increased expression of SLAMF7 mRNA (PMID 20938992)
- [Methionine deficiency co-treated with Choline deficiency co-treated with Folic Acid deficiency] results in increased expression of SLAMF9 mRNA (PMID 20938992)
- [1,2-Dimethylhydrazine co-treated with Folic Acid] results in decreased expression of SLBP mRNA (PMID 22206623)
- Folic Acid inhibits the reaction [1,2-Dimethylhydrazine results in decreased expression of SLC10A2 mRNA] (PMID 22206623)
- [Methionine deficiency co-treated with Choline deficiency co-treated with Folic Acid deficiency] results in decreased expression of SLC10A2 mRNA (PMID 20938992)
- [1,2-Dimethylhydrazine co-treated with Folic Acid] results in decreased expression of SLC10A3 mRNA (PMID 22206623)
- [1,2-Dimethylhydrazine co-treated with Folic Acid] results in decreased expression of SLC12A2 mRNA (PMID 22206623)
- [Methionine deficiency co-treated with Choline deficiency co-treated with Folic Acid deficiency] results in decreased methylation of SLC12A2 gene (PMID 20938992)
- [1,2-Dimethylhydrazine co-treated with Folic Acid] results in increased expression of SLC12A4 mRNA (PMID 22206623)
- [Methionine deficiency co-treated with Choline deficiency co-treated with Folic Acid deficiency] results in increased methylation of SLC12A4 gene (PMID 20938992)
- [Methionine deficiency co-treated with Choline deficiency co-treated with Folic Acid deficiency] results in decreased methylation of SLC12A5 gene (PMID 20938992)
- [1,2-Dimethylhydrazine co-treated with Folic Acid] results in decreased expression of SLC12A6 mRNA (PMID 22206623)
- [1,2-Dimethylhydrazine co-treated with Folic Acid] results in decreased expression of SLC12A7 mRNA (PMID 22206623)
- [Methionine deficiency co-treated with Choline deficiency co-treated with Folic Acid deficiency] results in increased expression of SLC12A8 mRNA (PMID 20938992)
- icariin inhibits the reaction [Folic Acid results in decreased expression of SLC13A2 protein] (PMID 38272249)
- [Methionine deficiency co-treated with Choline deficiency co-treated with Folic Acid deficiency] results in increased expression of SLC13A3 mRNA (PMID 20938992)
- [1,2-Dimethylhydrazine co-treated with Folic Acid] results in decreased expression of SLC16A1 mRNA (PMID 22206623)
- [Methionine deficiency co-treated with Choline deficiency co-treated with Folic Acid deficiency] results in decreased methylation of and results in increased expression of SLC16A1 (PMID 20938992)
- [Methionine deficiency co-treated with Choline deficiency co-treated with Folic Acid deficiency] results in decreased methylation of SLC16A1 gene (PMID 20938992)
- [Methionine deficiency co-treated with Choline deficiency co-treated with Folic Acid deficiency] results in increased methylation of SLC16A10 gene (PMID 20938992)
- Folic Acid inhibits the reaction [1,2-Dimethylhydrazine results in decreased expression of SLC16A11 mRNA] (PMID 22206623)
- [Methionine deficiency co-treated with Choline deficiency co-treated with Folic Acid deficiency] results in increased methylation of SLC16A3 gene (PMID 20938992)
- [Methionine deficiency co-treated with Choline deficiency co-treated with Folic Acid deficiency] results in increased expression of SLC16A6 mRNA (PMID 20938992)
- [Methionine deficiency co-treated with Choline deficiency co-treated with Folic Acid deficiency] results in increased methylation of SLC16A8 gene (PMID 20938992)
- [Methionine deficiency co-treated with Choline deficiency co-treated with Folic Acid deficiency] results in decreased expression of SLC17A3 mRNA (PMID 20938992)
- [1,2-Dimethylhydrazine co-treated with Folic Acid] results in decreased expression of SLC17A5 mRNA (PMID 22206623)
- [Methionine deficiency co-treated with Choline deficiency co-treated with Folic Acid deficiency] results in decreased expression of SLC17A8 mRNA (PMID 20938992)
- [Methionine deficiency co-treated with Choline deficiency co-treated with Folic Acid deficiency] results in decreased methylation of SLC18A2 gene (PMID 20938992)
- [1,2-Dimethylhydrazine co-treated with Folic Acid] results in decreased expression of SLC18B1 mRNA (PMID 22206623)
- [Methionine deficiency co-treated with Choline deficiency co-treated with Folic Acid deficiency] results in increased methylation of SLC19A1 gene (PMID 20938992)
- [Methionine deficiency co-treated with Choline deficiency co-treated with Folic Acid deficiency] results in decreased expression of SLC19A2 mRNA (PMID 20938992)
- [1,2-Dimethylhydrazine co-treated with Folic Acid] results in decreased expression of SLC1A5 mRNA (PMID 22206623)
- [Methionine deficiency co-treated with Choline deficiency co-treated with Folic Acid deficiency] results in increased expression of SLC1A5 mRNA (PMID 20938992)
- [Methionine deficiency co-treated with Choline deficiency co-treated with Folic Acid deficiency] results in increased expression of SLC20A1 mRNA (PMID 20938992)
- [1,2-Dimethylhydrazine co-treated with Folic Acid] results in decreased expression of SLC22A1 mRNA (PMID 22206623)
- icariin inhibits the reaction [Folic Acid results in decreased expression of SLC22A1 protein] (PMID 38272249)
- [Methionine deficiency co-treated with Choline deficiency co-treated with Folic Acid deficiency] results in increased expression of SLC22A17 mRNA (PMID 20938992)
- [1,2-Dimethylhydrazine co-treated with Folic Acid] results in decreased expression of SLC22A23 mRNA (PMID 22206623)
- icariin inhibits the reaction [Folic Acid results in decreased expression of SLC22A6 protein] (PMID 38272249)
- [Methionine deficiency co-treated with Choline deficiency co-treated with Folic Acid deficiency] results in decreased methylation of SLC22A7 gene (PMID 20938992)
- icariin inhibits the reaction [Folic Acid results in decreased expression of SLC22A8 protein] (PMID 38272249)
- [1,2-Dimethylhydrazine co-treated with Folic Acid] results in decreased expression of SLC23A2 mRNA (PMID 22206623)
- [1,2-Dimethylhydrazine co-treated with Folic Acid] results in increased expression of SLC24A3 mRNA (PMID 22206623)
- [Methionine deficiency co-treated with Choline deficiency co-treated with Folic Acid deficiency] results in increased expression of SLC24A3 mRNA (PMID 20938992)
- [1,2-Dimethylhydrazine co-treated with Folic Acid] results in decreased expression of SLC25A1 mRNA (PMID 22206623)
- [Methionine deficiency co-treated with Choline deficiency co-treated with Folic Acid deficiency] results in decreased methylation of SLC25A1 gene (PMID 20938992)
- [1,2-Dimethylhydrazine co-treated with Folic Acid] results in decreased expression of SLC25A11 mRNA (PMID 22206623)
- [1,2-Dimethylhydrazine co-treated with Folic Acid] results in decreased expression of SLC25A12 mRNA (PMID 22206623)
- [1,2-Dimethylhydrazine co-treated with Folic Acid] results in decreased expression of SLC25A13 mRNA (PMID 22206623)
- [1,2-Dimethylhydrazine co-treated with Folic Acid] results in decreased expression of SLC25A14 mRNA (PMID 22206623)
- [1,2-Dimethylhydrazine co-treated with Folic Acid] results in increased expression of SLC25A19 mRNA (PMID 22206623)
- [1,2-Dimethylhydrazine co-treated with Folic Acid] results in decreased expression of SLC25A20 mRNA (PMID 22206623)
- [Methionine deficiency co-treated with Choline deficiency co-treated with Folic Acid deficiency] results in decreased methylation of SLC25A23 gene (PMID 20938992)
- [Methionine deficiency co-treated with Choline deficiency co-treated with Folic Acid deficiency] results in increased expression of SLC25A24 mRNA (PMID 20938992)
- [Methionine deficiency co-treated with Choline deficiency co-treated with Folic Acid deficiency] results in decreased methylation of SLC25A25 gene (PMID 20938992)
- [Methionine deficiency co-treated with Choline deficiency co-treated with Folic Acid deficiency] results in increased expression of SLC25A27 mRNA (PMID 20938992)
- [1,2-Dimethylhydrazine co-treated with Folic Acid] results in decreased expression of SLC25A28 mRNA (PMID 22206623)
- [Methionine deficiency co-treated with Choline deficiency co-treated with Folic Acid deficiency] results in increased methylation of SLC25A29 gene (PMID 20938992)
- Folic Acid inhibits the reaction [1,2-Dimethylhydrazine results in increased expression of SLC25A3 mRNA] (PMID 22206623)
- [Methionine co-treated with Choline co-treated with Folic Acid co-treated with Betaine co-treated with Vitamin B 12 co-treated with Zinc] results in decreased expression of SLC25A30 mRNA (PMID 33549593)
- [1,2-Dimethylhydrazine co-treated with Folic Acid] results in decreased expression of SLC25A33 mRNA (PMID 22206623)
- [1,2-Dimethylhydrazine co-treated with Folic Acid] results in decreased expression of SLC25A35 mRNA (PMID 22206623)
- [Methionine deficiency co-treated with Choline deficiency co-treated with Folic Acid deficiency] results in decreased methylation of SLC25A36 gene (PMID 20938992)
- [1,2-Dimethylhydrazine co-treated with Folic Acid] results in decreased expression of SLC25A37 mRNA (PMID 22206623)
- [1,2-Dimethylhydrazine co-treated with Folic Acid] results in increased expression of SLC25A38 mRNA (PMID 22206623)
- [Methionine deficiency co-treated with Choline deficiency co-treated with Folic Acid deficiency] results in increased expression of SLC25A4 mRNA (PMID 20938992)
- [1,2-Dimethylhydrazine co-treated with Folic Acid] results in decreased expression of SLC25A46 mRNA (PMID 22206623)
- [1,2-Dimethylhydrazine co-treated with Folic Acid] results in decreased expression of SLC25A5 mRNA (PMID 22206623)
- [1,2-Dimethylhydrazine co-treated with Folic Acid] results in decreased expression of SLC25A51 mRNA (PMID 22206623)
- Folic Acid inhibits the reaction [1,2-Dimethylhydrazine results in increased expression of SLC27A4 mRNA] (PMID 22206623)
- [1,2-Dimethylhydrazine co-treated with Folic Acid] results in decreased expression of SLC2A13 mRNA (PMID 22206623)
- icariin inhibits the reaction [Folic Acid results in decreased expression of SLC2A2 protein] (PMID 38272249)
- [Methionine deficiency co-treated with Choline deficiency co-treated with Folic Acid deficiency] results in decreased expression of SLC2A2 mRNA (PMID 20938992)
- [1,2-Dimethylhydrazine co-treated with Folic Acid] results in increased expression of SLC2A3 mRNA (PMID 22206623)
- [1,2-Dimethylhydrazine co-treated with Folic Acid] results in decreased expression of SLC2A6 mRNA (PMID 22206623)
- [Methionine deficiency co-treated with Choline deficiency co-treated with Folic Acid deficiency] results in decreased methylation of SLC2A6 gene (PMID 20938992)
- [1,2-Dimethylhydrazine co-treated with Folic Acid] results in decreased expression of SLC30A5 mRNA (PMID 22206623)
- [Methionine deficiency co-treated with Choline deficiency co-treated with Folic Acid deficiency] results in decreased methylation of SLC30A9 gene (PMID 20938992)
- [1,2-Dimethylhydrazine co-treated with Folic Acid] results in decreased expression of SLC31A1 mRNA (PMID 22206623)
- Folic Acid inhibits the reaction [1,2-Dimethylhydrazine results in increased expression of SLC31A2 mRNA] (PMID 22206623)
- [Methionine deficiency co-treated with Choline deficiency co-treated with Folic Acid deficiency] results in decreased methylation of SLC32A1 gene (PMID 20938992)
- icariin inhibits the reaction [Folic Acid results in decreased expression of SLC34A1 protein] (PMID 38272249)
- icariin inhibits the reaction [Folic Acid results in decreased expression of SLC34A3 protein] (PMID 38272249)
- [1,2-Dimethylhydrazine co-treated with Folic Acid] results in decreased expression of SLC35A1 mRNA (PMID 22206623)
- [Methionine deficiency co-treated with Choline deficiency co-treated with Folic Acid deficiency] results in decreased methylation of SLC35A3 gene (PMID 20938992)
- Folic Acid inhibits the reaction [1,2-Dimethylhydrazine results in increased expression of SLC35A4 mRNA] (PMID 22206623)
- [1,2-Dimethylhydrazine co-treated with Folic Acid] results in decreased expression of SLC35B1 mRNA (PMID 22206623)
- [1,2-Dimethylhydrazine co-treated with Folic Acid] results in decreased expression of SLC35B2 mRNA (PMID 22206623)
- [1,2-Dimethylhydrazine co-treated with Folic Acid] results in decreased expression of SLC35B3 mRNA (PMID 22206623)
- [Methionine deficiency co-treated with Choline deficiency co-treated with Folic Acid deficiency] results in increased methylation of SLC35B3 gene (PMID 20938992)
- Folic Acid inhibits the reaction [1,2-Dimethylhydrazine results in increased expression of SLC35C2 mRNA] (PMID 22206623)
- [1,2-Dimethylhydrazine co-treated with Folic Acid] results in increased expression of SLC35D1 mRNA (PMID 22206623)
- [Methionine deficiency co-treated with Choline deficiency co-treated with Folic Acid deficiency] results in increased methylation of SLC35D1 gene (PMID 20938992)
- Folic Acid inhibits the reaction [1,2-Dimethylhydrazine results in decreased expression of SLC35D3 mRNA] (PMID 22206623)
- [Methionine deficiency co-treated with Choline deficiency co-treated with Folic Acid deficiency] results in increased methylation of SLC35D3 gene (PMID 20938992)
- [Methionine deficiency co-treated with Choline deficiency co-treated with Folic Acid deficiency] results in decreased methylation of SLC35E1 gene (PMID 20938992)
- [Methionine deficiency co-treated with Choline deficiency co-treated with Folic Acid deficiency] results in increased expression of SLC35E4 mRNA (PMID 20938992)
- [Methionine deficiency co-treated with Choline deficiency co-treated with Folic Acid deficiency] results in increased methylation of SLC35F1 gene (PMID 20938992)
- [Methionine deficiency co-treated with Choline deficiency co-treated with Folic Acid deficiency] results in increased expression of SLC35F2 mRNA (PMID 20938992)
- [1,2-Dimethylhydrazine co-treated with Folic Acid] results in decreased expression of SLC35F6 mRNA (PMID 22206623)
- [Methionine deficiency co-treated with Choline deficiency co-treated with Folic Acid deficiency] results in increased methylation of SLC36A1 gene (PMID 20938992)
- [1,2-Dimethylhydrazine co-treated with Folic Acid] results in decreased expression of SLC37A1 mRNA (PMID 22206623)
- [Methionine deficiency co-treated with Choline deficiency co-treated with Folic Acid deficiency] results in increased expression of SLC37A2 mRNA (PMID 20938992)
- [1,2-Dimethylhydrazine co-treated with Folic Acid] results in decreased expression of SLC37A3 mRNA (PMID 22206623)
- Folic Acid inhibits the reaction [1,2-Dimethylhydrazine results in increased expression of SLC38A1 mRNA] (PMID 22206623)
- [Methionine deficiency co-treated with Choline deficiency co-treated with Folic Acid deficiency] results in increased expression of SLC38A1 mRNA (PMID 20938992)
- [Methionine deficiency co-treated with Choline deficiency co-treated with Folic Acid deficiency] results in decreased expression of SLC38A5 mRNA (PMID 20938992)
- Folic Acid inhibits the reaction [1,2-Dimethylhydrazine results in decreased expression of SLC39A2 mRNA] (PMID 22206623)
- [1,2-Dimethylhydrazine co-treated with Folic Acid] results in decreased expression of SLC39A4 mRNA (PMID 22206623)
- [1,2-Dimethylhydrazine co-treated with Folic Acid] results in decreased expression of SLC39A7 mRNA (PMID 22206623)
- [Methionine deficiency co-treated with Choline deficiency co-treated with Folic Acid deficiency] results in decreased methylation of and results in increased expression of SLC3A2 (PMID 20938992)
- [Methionine deficiency co-treated with Choline deficiency co-treated with Folic Acid deficiency] results in decreased methylation of SLC3A2 gene (PMID 20938992)
- [Methionine deficiency co-treated with Choline deficiency co-treated with Folic Acid deficiency] results in increased expression of SLC41A3 mRNA (PMID 20938992)
- [Methionine deficiency co-treated with Choline deficiency co-treated with Folic Acid deficiency] results in increased expression of SLC43A2 mRNA (PMID 20938992)
- [1,2-Dimethylhydrazine co-treated with Folic Acid] results in decreased expression of SLC44A1 mRNA (PMID 22206623)
- Folic Acid inhibits the reaction [1,2-Dimethylhydrazine results in decreased expression of SLC44A2 mRNA] (PMID 22206623)
- [Methionine deficiency co-treated with Choline deficiency co-treated with Folic Acid deficiency] results in increased methylation of SLC44A3 gene (PMID 20938992)
- [Methionine deficiency co-treated with Choline deficiency co-treated with Folic Acid deficiency] results in increased expression of SLC44A4 mRNA (PMID 20938992)
- [Methionine deficiency co-treated with Choline deficiency co-treated with Folic Acid deficiency] results in decreased methylation of SLC45A1 gene (PMID 20938992)
- [1,2-Dimethylhydrazine co-treated with Folic Acid] results in decreased expression of SLC46A1 mRNA (PMID 22206623)
- SLC46A1 protein results in increased uptake of Folic Acid (PMID 21346251)
- [Methionine deficiency co-treated with Choline deficiency co-treated with Folic Acid deficiency] results in decreased expression of SLC49A4 mRNA (PMID 20938992)
- Folic Acid inhibits the reaction [1,2-Dimethylhydrazine results in decreased expression of SLC4A1 mRNA] (PMID 22206623)
- [Methionine deficiency co-treated with Choline deficiency co-treated with Folic Acid deficiency] results in increased methylation of SLC4A11 gene (PMID 20938992)
- [Methionine deficiency co-treated with Choline deficiency co-treated with Folic Acid deficiency] results in decreased methylation of SLC4A2 gene (PMID 20938992)
- [1,2-Dimethylhydrazine co-treated with Folic Acid] results in decreased expression of SLC50A1 mRNA (PMID 22206623)
- [Methionine deficiency co-treated with Choline deficiency co-treated with Folic Acid deficiency] results in increased expression of SLC51B mRNA (PMID 20938992)
- [1,2-Dimethylhydrazine co-treated with Folic Acid] results in decreased expression of SLC52A2 mRNA (PMID 22206623)
- [Methionine deficiency co-treated with Choline deficiency co-treated with Folic Acid deficiency] results in increased expression of SLC5A1 mRNA (PMID 20938992)
- [Methionine deficiency co-treated with Choline deficiency co-treated with Folic Acid deficiency] results in increased expression of SLC5A9 mRNA (PMID 20938992)
- [Methionine deficiency co-treated with Choline deficiency co-treated with Folic Acid deficiency] results in increased expression of SLC66A1 mRNA (PMID 20938992)
- [Methionine deficiency co-treated with Choline deficiency co-treated with Folic Acid deficiency] results in decreased methylation of SLC66A2 gene (PMID 20938992)
- [1,2-Dimethylhydrazine co-treated with Folic Acid] results in decreased expression of SLC66A3 mRNA (PMID 22206623)
- icariin inhibits the reaction [Folic Acid results in decreased expression of SLC6A13 protein] (PMID 38272249)
- [Methionine deficiency co-treated with Choline deficiency co-treated with Folic Acid deficiency] results in decreased methylation of SLC6A20A gene (PMID 20938992)
- [Methionine deficiency co-treated with Choline deficiency co-treated with Folic Acid deficiency] results in increased expression of SLC6A8 mRNA (PMID 20938992)
- [1,2-Dimethylhydrazine co-treated with Folic Acid] results in decreased expression of SLC6A9 mRNA (PMID 22206623)
- [Methionine deficiency co-treated with Choline deficiency co-treated with Folic Acid deficiency] results in increased methylation of SLC6A9 gene (PMID 20938992)
- [1,2-Dimethylhydrazine co-treated with Folic Acid] results in decreased expression of SLC7A1 mRNA (PMID 22206623)
- [Methionine deficiency co-treated with Choline deficiency co-treated with Folic Acid deficiency] results in increased expression of SLC7A11 mRNA (PMID 20938992)
- [Methionine deficiency co-treated with Choline deficiency co-treated with Folic Acid deficiency] results in decreased expression of SLC7A2 mRNA (PMID 20938992)
- [1,2-Dimethylhydrazine co-treated with Folic Acid] results in decreased expression of SLC7A4 mRNA (PMID 22206623)
- Folic Acid inhibits the reaction [1,2-Dimethylhydrazine results in increased expression of SLC7A5 mRNA] (PMID 22206623)
- [Methionine deficiency co-treated with Choline deficiency co-treated with Folic Acid deficiency] results in increased expression of SLC7A6 mRNA (PMID 20938992)
- [1,2-Dimethylhydrazine co-treated with Folic Acid] results in decreased expression of SLC7A7 mRNA (PMID 22206623)
- Folic Acid inhibits the reaction [1,2-Dimethylhydrazine results in increased expression of SLC9A1 mRNA] (PMID 22206623)
- [Methionine deficiency co-treated with Choline deficiency co-treated with Folic Acid deficiency] results in decreased methylation of SLC9A3 gene (PMID 20938992)
- [Methionine deficiency co-treated with Choline deficiency co-treated with Folic Acid deficiency] results in increased expression of SLC9A7 mRNA (PMID 20938992)
- [Choline deficiency co-treated with Folic Acid deficiency co-treated with Methionine deficiency] results in decreased expression of SLCO1A1 mRNA (PMID 29127188)
- [1,2-Dimethylhydrazine co-treated with Folic Acid] results in decreased expression of SLCO2B1 mRNA (PMID 22206623)
- [Methionine deficiency co-treated with Choline deficiency co-treated with Folic Acid deficiency] results in increased methylation of SLCO3A1 gene (PMID 20938992)
- [Methionine deficiency co-treated with Choline deficiency co-treated with Folic Acid deficiency] results in increased expression of SLFN2 mRNA (PMID 20938992)
